MNXR206160: reaction in the MetaNetX namespace

Reaction: 7-Aminonitrazepam [side 1] + 3 NADP(+) [side 2] + 2 H2O [side 1] = 3 H(+) [side 2] + nitrazepam [side 1] + 3 NADPH [side 2]
Mass and charge balanced. Transport between compartments.

The same reaction in each source database:
- VMH NZP_NReipp: 3 Nicotinamide adenine dinucleotide phosphate - reduced [cytosol] + 3 h [periplasm] + Nitrazepam, Benzalin, Neozepam [periplasm] => 3 Nicotinamide adenine dinucleotide phosphate [cytosol] + 2 Water [periplasm] + 7-Amino Nitrozepam [periplasm]
- VMH NZP_NRepp: 3 Nicotinamide adenine dinucleotide phosphate - reduced [cytosol] + 3 h [periplasm] + Nitrazepam, Benzalin, Neozepam [periplasm] => 3 Nicotinamide adenine dinucleotide phosphate [cytosol] + 2 Water [periplasm] + 7-Amino Nitrozepam [periplasm]
